Reaction: Three linked disacharide pentapeptide murein units (uncrosslinked, middle of chain) (MNXM740231) [side 1] = Three linked disacharide pentapeptide murein units (uncrosslinked, middle of chain) (MNXM740231) [side 2]
Mass and charge balanced. Transport between compartments.
Compounds:
- Three linked disacharide pentapeptide murein units (uncrosslinked, middle of chain) (MNXM740231; biggM:murein5p5p5p), C120H186N24O63, charge -6, SMILES CC(=O)NC1=COC(CO)C(OC2OC(CO)C(OC3OC(CO)C(OC4OC(CO)C(OC5OC(CO)C(OC6OC(CO)C(O)C(O)C6NC(C)=O)C(OC(C)C(=O)NC(C)C(=O)NC(CCC(=O)[O-])C(=O)NC(CCCC([NH3+])C(=O)[O-])C(=O)NC(C)C(=O)NC(C)C(=O)[O-])C5NC(C)=O)C(O)C4NC(C)=O)C(OC(C)C(=O)NC(C)C(=O)NC(CCC(=O)[O-])C(=O)NC(CCCC([NH3+])C(=O)[O-])C(=O)NC(C)C(=O)NC(C)C(=O)[O-])C3NC(C)=O)C(O)C2NC(C)=O)C1OC(C)C(=O)NC(C)C(=O)NC(CCC(=O)[O-])C(=O)NC(CCCC([NH3+])C(=O)[O-])C(=O)NC(C)C(=O)NC(C)C(=O)[O-]

The same reaction in each source database:
- BiGG: Three linked disacharide pentapeptide murein units (uncrosslinked, middle of chain) [model boundary] = Three linked disacharide pentapeptide murein units (uncrosslinked, middle of chain) [extracellular]

Names: Three linked disacharide pentapeptide murein units (uncrosslinked, middle of chain) exchange

Source identifiers: BiGG EX_murein5p5p5p_e
MetaNetX MNXR143041
